Reaction catalysed:
- nocardicin C + 4 reduced [2Fe-2S]-[ferredoxin] + 2 O2 + 2 H(+) = nocardicin A + 4 oxidized [2Fe-2S]-[ferredoxin] + 3 H2O
Rhea reactions: nocardicin C + 4 reduced [2Fe-2S]-[ferredoxin] + 2 O2 + 2 H(+) = nocardicin A + 4 oxidized [2Fe-2S]-[ferredoxin] + 3 H2O (RHEA:82031)
Cofactors recorded on its proteins: heme (1)
Pathways recorded on its proteins:
- Antibiotic biosynthesis (1)

Swiss-Prot proteins (1 in 1 organisms):
- Nocardia uniformis subsp. tsuyamanensis: nocL (Q5J1R4)

This is EC 1.14.15.43, nocardicin C N-oxygenase.
Class: Oxidoreductases (EC 1.-.-.-) > Acting on paired donors, with incorporation or reduction of molecular oxygen. The oxygen incorporated need not be derived from O2 (EC 1.14.-.-) > With reduced iron-sulfur protein as one donor, and incorporation of one atom of oxygen (EC 1.14.15.-)
Comments:
- This cytochrome P450 (heme-thiolate) enzyme, characterized from the bacterium Nocardia uniformis, is involved in the biosynthesis of the monolactam antibiotic nocardicin A.
